Retinoate
KEGG compound C00777
Also called: Retinoic acid; Vitamin A acid; all-trans-Retinoate; Acide retinoique (French) (DSL); Tretinoine (French) (EINECS); 3,7-Dimethyl-9-(2,6,6-trimethyl-1-cyclohexene-1-yl)-2,4,6,8-nonatetraenoic acid (ECL); (all-E)-3,7-Dimethyl-9-(2,6,6-trimethyl-1-cyclohexen-1-yl)-2,4,6,8-nonatetraenoic acid; beta-Retinoic acid; AGN 100335; all-(E)-Retinoic acid; all-trans-beta-Retinoic acid; all-trans-Retinoic acid; all-trans-Tretinoin; all-trans-Vitamin A acid; Ro 1-5488; trans-Retinoic acid; Tretin M; all-trans-Vitamin A1 acid

Properties:
  Formula: C20H28O2
  Exact mass: 300.2089
  Mol weight: 300.43

Reactions:
  Retinal + NAD+ + H2O <=> Retinoate + NADH + H+ (R02123, EC 1.2.1.36)
  Retinal + Oxygen + H2O <=> Retinoate + Hydrogen peroxide (R02125, EC 1.2.3.1)
  Retinoate + UDP-glucuronate <=> all-trans-Retinoyl-beta-glucuronide + UDP (R02902, EC 2.4.1.17)
  Retinoate + [Reduced NADPH---hemoprotein reductase] + Oxygen <=> all-trans-18-Hydroxyretinoic acid + [Oxidized NADPH---hemoprotein reductase] + H2O (R08390, EC 1.14.14.1, 1.14.14.-)
  Retinoate + NADPH + H+ + Oxygen <=> all-trans-5,6-Epoxyretinoic acid + NADP+ + H2O (R08391, EC 1.14.14.1, 1.14.14.-)
  Retinoate + [Reduced NADPH---hemoprotein reductase] + Oxygen <=> all-trans-4-Hydroxyretinoic acid + [Oxidized NADPH---hemoprotein reductase] + H2O (R08392, EC 1.14.14.1, 1.14.14.-)

Pathways:
  Retinol metabolism (map00830)
  Metabolic pathways (map01100)
  Th17 cell differentiation (map04659)
  Intestinal immune network for IgA production (map04672)
  Pathways in cancer (map05200)
  Small cell lung cancer (map05222)
  Non-small cell lung cancer (map05223)
  Gastric cancer (map05226)

Classification:
  Lipids > PR  Prenol lipids > PR01 Isoprenoids > PR0109 Retinoids

Comment:
  Same as: D00094

Cross-references:
  CAS: 302-79-4
  PubChem: 4038
  ChEBI: 15367 177281
  LIPIDMAPS: LMPR01090019
  PDB-CCD: REA[PDBj]
  J-GLOBAL: J1.518K
